EC 2.1.1.157: sarcosine/dimethylglycine N-methyltransferase (BRENDA)
Reaction: 2 S-adenosyl-L-methionine + sarcosine = 2 S-adenosyl-L-homocysteine + betaine
Class: Transferases > Transferring one-carbon groups > Methyltransferases
Synonyms: dimethylglycine methyltransferase, DMT, DMT2, glycine sarcosine dimethylglycine methyltransferase, glycine sarcosine methyltransferase, GSDMT, GsSDMT, MXAN 3190, sarcosine dimethylglycine methyltransferas, sarcosine dimethylglycine methyltransferase, sarcosine dimethylglycine N-methyltransferase, Sdm, Sdm homologue protein, SdmA, SDMT
BRENDA pathways: glycine betaine biosynthesis
MetaCyc pathways: glycine betaine biosynthesis IV (from glycine); glycine betaine biosynthesis V (from glycine)
KEGG pathways: Glycine, serine and threonine metabolism

Protein in Aphanothece halophytica: Q83WC3 (inducible enzyme) [Waditee 2003]; Q83WC3 [Niu 2014, Waditee-Sirisattha 2012]; studied in [Singh 2013, He 2013]
Natural substrates and products in Aphanothece halophytica: the enzyme is involved in the alternate biosynthesis of betaine, which is an important osmoprotectant and is synthesized in response to abiotic stress [Waditee 2003]; S-adenosyl-L-methionine + N,N-dimethylglycine -> S-adenosyl-L-homocysteine + betaine (product: i.e. N,N,N-trimethylglycine) [Waditee 2003]; S-adenosyl-L-methionine + sarcosine -> S-adenosyl-L-homocysteine + N,N-dimethylglycine [Waditee 2003, Niu 2014, Singh 2013, He 2013]; S-adenosyl-L-methionine + N,N-dimethylglycine -> S-adenosyl-L-homocysteine + betaine [Niu 2014, Singh 2013, He 2013]
Substrates and products in Aphanothece halophytica: enzyme shows strict substrate specificity [Waditee 2003]; S-adenosyl-L-methionine + glycine -> S-adenosyl-L-homocysteine + sarcosine (low activity) [Waditee 2003]; S-adenosyl-L-methionine + sarcosine -> S-adenosyl-L-homocysteine + N,N-dimethylglycine (i.e. methylglycine) [Waditee 2003]; S-adenosyl-L-methionine + N,N-dimethylglycine -> S-adenosyl-L-homocysteine + betaine [He 2013]; S-adenosyl-L-methionine + sarcosine -> S-adenosyl-L-homocysteine + N,N-dimethylglycine [He 2013]
Activators (+) in Aphanothece halophytica: abiotic stess-inducible enzyme, e.g. high salt content [Waditee 2003]
Inhibitors (-) in Aphanothece halophytica: dimethylglycine (competitive inhibition, versus sarcosine, 40% inhibition at 250 mM) [Waditee 2003]; isovaleric acid (10% inhibition at 250 mM, with dimethylglycine) [Waditee 2003]; L-alanine (10% inhibition at 250 mM, with dimethylglycine) [Waditee 2003]; L-cysteine (10% inhibition at 250 mM, with dimethylglycine) [Waditee 2003]; L-methionine (10% inhibition at 250 mM, with dimethylglycine) [Waditee 2003]; L-phenylalanine (10% inhibition at 250 mM) [Waditee 2003]; inhibition rates with sarcosine, overview, no inhibition with dimethylglycine by glycine, acetate, ethanolamine, monomethylethanolamine, serine, asparagine, glutamate, and proline [Waditee 2003]; n-butyric acid (50% inhibition at 250 mM, with dimethylglycine) [Waditee 2003]; propionic acid (10% inhibition at 250 mM, with dimethylglycine) [Waditee 2003]; S-adenosyl-L-homocysteine (product inhibition) [Waditee 2003]; sarcosine (slight competitive inhibition, versus dimethylglycine, 20% inhibition at 250 mM) [Waditee 2003]; tert-butylacetic acid (30% inhibition at 250 mM, with dimethylglycine) [Waditee 2003]
KM in Aphanothece halophytica: 0.18 mM for S-adenosyl-L-methionine (pH 8.8, 37°C, recombinant wild-type enzyme, with dimethylglycine) [Waditee 2003]; 0.25 mM for S-adenosyl-L-methionine (pH 8.8, 37°C, recombinant mutant P171Q, with dimethylglycine) [Waditee 2003]; 0.5 mM for dimethylglycine (pH 8.8, 37°C, recombinant wild-type enzyme) [Waditee 2003]; 0.6 mM for S-adenosyl-L-methionine (pH 8.8, 37°C, recombinant wild-type enzyme, with sarcosine) [Waditee 2003]; 0.8 mM for sarcosine (pH 8.8, 37°C, recombinant wild-type enzyme) [Waditee 2003]; 7.5 mM for dimethylglycine (pH 8.8, 37°C, recombinant mutant P171Q) [Waditee 2003]
Function in Aphanothece halophytica: physiological function (recombinant enzyme expression results in a significant increase of glycine betaine biosynthesis and enhanced tolerance to salt and cold stresses in transgenic rice plants) [Niu 2014]; physiological function (Anabaena doliolum transformed with recombinant enzyme exhibits enhanced salt tolerance and protection to nitrogenase activity and becomes halophilic) [Singh 2013]; physiological function recombinant enzyme expression in maize plays an important role in its tolerance to drought stress [He 2013]
Expression in Aphanothece halophytica: the enzyme shows increased expression levels under drought conditions (up-regulated) [He 2013]
Variants in Aphanothece halophytica: M172R (site-directed mutagenesis, reduced activity with sarcosine, but highly reduced activity with dimethylglycine compared to the wild-type enzyme) [Waditee 2003]; P171Q (site-directed mutagenesis, reduced activity with sarcosine and dimethylglycine compared to the wild-type enzyme) [Waditee 2003]; P171Q/M172R (site-directed mutagenesis, reduced activity with glycine and sarcosine, but highly reduced activity with dimethylglycine compared to the wild-type enzyme) [Waditee 2003]
Subunits in Aphanothece halophytica: monomer (1 * 31000, recombinant enzyme, SDS-PAGE) [Waditee 2003]
Molecular weight in Aphanothece halophytica: 29000 Da (recombinant enzyme, gel filtration) [Waditee 2003]; 31000 Da (1 * 31000, recombinant enzyme, SDS-PAGE) [Waditee 2003]
pH optimum in Aphanothece halophytica: 8.8 (assay at) [Waditee 2003]
Temperature optimum in Aphanothece halophytica: 37 °C (assay at) [Waditee 2003]
Cloning in Aphanothece halophytica: orf2, DNA and amino acid sequence determination and analysis, phylogenetic analysis, overexpression of wild-type and mutant enzymes in Escherichia coli, functional coexpression of the soluble enzyme with the glycine sarcosine methyltransferase, EC 2.1.1.156, increases the intracellular betaine level and the growth rate of Escherichia coli strain BL21(DE3) [Waditee 2003]; expressed in Oryza sativa cultivar Nipponbare [Niu 2014]; expressed in Anabaena doliolum [Singh 2013]; expressed in Zea mays [He 2013]; expressed in Anabaena sp. PCC7120 [Waditee-Sirisattha 2012]
Purification in Aphanothece halophytica: recombinant enzyme from Escherichia coli by ammonium sulfate fractionation and ion exchange chromatography to homogeneity [Waditee 2003]
Names used in Aphanothece halophytica: SDMT [Waditee 2003, Niu 2014]; sarcosine dimethylglycine methyltransferas [Niu 2014]; dimethylglycine methyltransferase [Singh 2013, Waditee-Sirisattha 2012]; DMT [Singh 2013, Waditee-Sirisattha 2012]; DMT2 [He 2013]; glycine sarcosine methyltransferase [He 2013]

Protein in Methanohalophilus portucalensis: one peak showing SDMT activity eluted from chromatofocusing column [Lai 2006]; studied in [Chen 2009]; SAMN06264941_0526 (F6KV62) (SDMT; the enzyme is encoded in the gene cluster of Mpgsmt-sdmt, gene Mpgsmt) [Lai 2011]
Natural substrates and products in Methanohalophilus portucalensis: S-adenosyl-L-methionine + N,N-dimethylglycine -> S-adenosyl-L-homocysteine + N,N,N-trimethylglycine (synthesis of the compatible solute betaine de novo through the methylation of glycine, sarcosine and dimethylglycine with the methyl group from S-adenosylmethionine) [Lai 2006]; S-adenosyl-L-methionine + N-methylglycine -> S-adenosyl-L-homocysteine + N,N-dimethylglycine (synthesis of the compatible solute betaine de novo through the methylation of glycine, sarcosine and dimethylglycine with the methyl group from S-adenosylmethionine) [Lai 2006]; the broad substrate methyltransferase, glycine sarcosine dimethylglycine methyltransferase, GSDMT, purified from the halophilic methanoarchaeon Methanohalophilus portucalensis strain FDF1, has been shown to possess glycine N-methyltransferase (GMT), sarcosine N-methyltransferase (SMT) and dimethylglycine N-methyltransferase (DMT) activities. SDMT possesses sarcosine N-methyltransferase (SMT) and dimethylglycine N-methyltransferase (DMT) activities [Lai 2011]; S-adenosyl-L-methionine + N,N-dimethylglycine -> S-adenosyl-L-homocysteine + betaine [Lai 2011]; S-adenosyl-L-methionine + sarcosine -> S-adenosyl-L-homocysteine + N,N-dimethylglycine [Lai 2011]
Substrates and products in Methanohalophilus portucalensis: S-adenosyl-L-methionine + N,N-dimethylglycine -> S-adenosyl-L-homocysteine + betaine + H+ [Chen 2009]; S-adenosyl-L-methionine + sarcosine -> S-adenosyl-L-homocysteine + N,N-dimethylglycine (about 30% of the activity with N,N-dimethylglycine) [Chen 2009]; the enzyme from Methanohalophilus portucalensis possesses sarcosine N-methyltransferase (SMT) and dimethylglycine N-methyltransferase (DMT) activities [Lai 2011]
Cofactors in Methanohalophilus portucalensis: S-adenosyl-L-methionine (binding motifs and substrate binding sites from sdmt, overview) [Lai 2011]
Metals and ions in Methanohalophilus portucalensis: K+ (highest activity at 0.8 M K+) [Lai 2006]; no effect of Na+ and K+ on MpSDMT activity [Lai 2011]
Inhibitors (-) in Methanohalophilus portucalensis: betaine (above 1.0 M, no effect on sarcosine N-methyltransferase activity, 35% inhibition of N,N-dimethylglycine N-methyltransferase activity) [Chen 2009]; potassium or sodium ions at 200-1000 mM affect neither sarcosine N-methyltransferase activity nor dimethylglycine N-methyltransferase activity [Chen 2009]; S-adenosyl-L-homocysteine (0.2 mM, 63% loss of sarcosine N-methyltransferase activity, 81% loss of dimethylglycine N-methyltransferase activity. At 1 mM, complete loss of sarcosine N-methyltransferase activity, 88% loss of dimethylglycine N-methyltransferase activity) [Chen 2009]; betaine (does not affect the SMT activity, but represses the DMT activity by 35% at 2 M) [Lai 2011]; both the SMT and DMT activities of SDMT from halophilic methanoarchaea are not inhibited by KCl or NaCl [Lai 2011]; S-adenosyl-L-homocysteine (product inhibition) [Lai 2011]
IC50 in Methanohalophilus portucalensis: 0.15 mM for S-adenosyl-L-homocysteine (pH 7.3, 37°C, recombinant enzyme, with sarcosine) [Lai 2011]; 0.4 mM for S-adenosyl-L-homocysteine (pH 7.3, 37°C, recombinant enzyme, with N,N-dimethylglycine) [Lai 2011]
KM in Methanohalophilus portucalensis: 0.21 mM for S-adenosyl-L-methionine (cosubstrate sarcosine, pH 7.2, 37°C) [Chen 2009]; 0.59 mM for S-adenosyl-L-methionine (cosubstrate N,N-dimethylglycine, pH 7.2, 37°C) [Chen 2009]; 2.29 mM for sarcosine (pH 7.2, 37°C) [Chen 2009]; 3.76 mM for N,N-dimethylglycine (pH 7.2, 37°C) [Chen 2009]; 0.5 mM for S-adenosyl-L-methionine (pH 7.3, 37°C, recombinant enzyme, with sarcosine) [Lai 2011]; 0.79 mM for S-adenosyl-L-methionine (pH 7.3, 37°C, recombinant enzyme, with N,N-dimethylglycine) [Lai 2011]; 2.29 mM for sarcosine (pH 7.3, 37°C, recombinant enzyme) [Lai 2011]; 3.76 mM for N,N-dimethylglycine (pH 7.3, 37°C, recombinant enzyme) [Lai 2011]
kcat in Methanohalophilus portucalensis: 0.44 s-1 for sarcosine (pH 7.2, 37°C) [Chen 2009]; 2.68 s-1 for N,N-dimethylglycine (pH 7.2, 37°C) [Chen 2009]
Specific activity in Methanohalophilus portucalensis: 0.71 µmol/min/mg (pH 7.2, 37°C, sarcosine N-methyltransferase activity) [Chen 2009]; 3 µmol/min/mg (pH 7.2, 37°C, N,N-dimethylglycine N-methyltransferase activity) [Chen 2009]
Function in Methanohalophilus portucalensis: conserved glycine- and sarcosine-binding residue Arg167, binding site structures, overview. The level of potassium and sodium ions may modulate the substrate binding activity of MpGSMT through the conformational change [Lai 2011]
Expression in Methanohalophilus portucalensis: down-regulated (betaine downregulates GSMT expression enhanced with increasing temperature, transcription unit and transcription level of Mpgsmt-sdmt is reduced under temperature stresses up to 37°C, but recovers at 45°C to the level at 20°C) [Lai 2011]
Subunits in Methanohalophilus portucalensis: monomer (1 * 33000, SDS-PAGE) [Chen 2009]; dimer (2 * 30690, sequence calculation, 2 * 38000, SDS-PAGE) [Lai 2011]
Molecular weight in Methanohalophilus portucalensis: 33000 Da (gel fitlration) [Chen 2009]; 30690 Da (2 * 30690, sequence calculation, 2 * 38000, SDS-PAGE) [Lai 2011]; 38000 Da (2 * 30690, sequence calculation, 2 * 38000, SDS-PAGE) [Lai 2011]
pH optimum in Methanohalophilus portucalensis: 7.3 (assay at) [Lai 2011]
Temperature optimum in Methanohalophilus portucalensis: 37 °C (assay at) [Lai 2011]
pI in Methanohalophilus portucalensis: 5 (isoelectric focusing) [Chen 2009]
Storage in Methanohalophilus portucalensis: -85°C, 5 months, no significant loss of both activities [Chen 2009]
Cloning in Methanohalophilus portucalensis: gene Mpsdmt, DNA and amino acid sequence determination and analysis and sequence comparisons, phylogenetic analysis of SDMT, expression of complete gene cluster of Mpgsmt-sdmt in Escherichia coli strain BL21(DE3) and in strain MKH13 deficient in betaine transport, the recombinant enzyme is functional to synthesize and accumulate betaine and confers elevated survival ability in betaine transport deficient mutant strain MKH13 under high salt stress [Lai 2011]
Purification in Methanohalophilus portucalensis: recombinant MpSDMT from Escherichia coli strain BL21(DE3) by nickel affinity chromatography [Lai 2011]
Names used in Methanohalophilus portucalensis: SDMT [Lai 2006, Lai 2011]; glycine sarcosine dimethylglycine methyltransferase [Lai 2011]; GSDMT [Lai 2011]; sarcosine dimethylglycine methyltransferase [Lai 2011]

Protein in Halorhodospira halochloris: i.e. Halorhodospira halochloris [Nyyssola 2001]; Q9KJ21 (Q9KJ21: i.e. Halorhodospira halochloris) [Nyyssola 2000]; Q9KJ21 [Kallio 2009]
Reaction and mechanism in Halorhodospira halochloris: 2 S-adenosyl-L-methionine + sarcosine = 2 S-adenosyl-L-homocysteine + betaine ((overall reaction)) [Nyyssola 2000]; S-adenosyl-L-methionine + N,N-dimethylglycine = S-adenosyl-L-homocysteine + betaine ((1b)) [Nyyssola 2000]; S-adenosyl-L-methionine + sarcosine = S-adenosyl-L-homocysteine + N,N-dimethylglycine ((1a)) [Nyyssola 2000]
Natural substrates and products in Halorhodospira halochloris: the enzyme catalyzes the last 2 steps of betaine synthesis from glycine in a 3-step process, betaine is required for balancing osmotic pressure under high salt living conditions [Nyyssola 2001]; S-adenosyl-L-methionine + N,N-dimethylglycine -> S-adenosyl-L-homocysteine + betaine [Nyyssola 2001, Nyyssola 2000]; S-adenosyl-L-methionine + sarcosine -> S-adenosyl-L-homocysteine + N,N-dimethylglycine [Nyyssola 2001, Nyyssola 2000]; the enzyme catalyzes the last 2 steps of betaine synthesis from glycine in a 3-step process [Nyyssola 2000]
Substrates and products in Halorhodospira halochloris: the enzyme shows strict specificity for glycine and sarcosine as substrates, no activity with ethanolamine, monomethylethanolamine, nor several L-amino acid, overview [Nyyssola 2001]; S-adenosyl-L-methionine + sarcosine -> S-adenosyl-L-homocysteine + N,N-dimethylglycine (i.e. methylglycine) [Nyyssola 2001]; 2 S-adenosyl-L-methionine + sarcosine -> 2 S-adenosyl-L-homocysteine + betaine ((overall reaction)) [Nyyssola 2000]; the enzyme has overlapping activities with the enzyme catalyzing the prior reaction steps [Nyyssola 2000]; S-adenosyl-L-methionine + N,N-dimethylglycine -> S-adenosyl-L-homocysteine + betaine (product: i.e. N,N,N-trimethylglycine) [Nyyssola 2000]; S-adenosyl-L-methionine + N,N-dimethylglycine -> S-adenosyl-L-homocysteine + betaine ((1b)) [Nyyssola 2000]; S-adenosyl-L-methionine + sarcosine -> S-adenosyl-L-homocysteine + N,N-dimethylglycine ((1a)) [Nyyssola 2000]
Metals and ions in Halorhodospira halochloris: no requirement for Ca2+, Mg2+, EDTA, Mn2+, Co2+, or Zn2+ [Nyyssola 2001]
Inhibitors (-) in Halorhodospira halochloris: 4-chloromercuribenzoate (recombinant enzyme: 23% inhibition at 1.33 mM, completely reversible by 5.3 mM DTT) [Nyyssola 2001]; betaine (recombinant enzyme: poor inhibition, 71% inhibition at 2 M with sarcosine, and 69% inhibition at 2 M with dimethylglycine, partially reversible by salts KCl and NaCl, overview) [Nyyssola 2001]; KCl/NaCl (recombinant enzyme: 32% inhibition at 0.33 M KCl and 0.66 M NaCl with sarcosine, and 25% inhibition at 0.33 M KCl and 0.66 M NaCl with dimethylglycine, decrease inhibition by betaine, overview) [Nyyssola 2001]; no inhibition by N,N-dimethylglycine [Nyyssola 2001]; S-adenosyl-L-homocysteine (recombinant enzyme: competitive product inhibition, 50% inhibition at 0.5 mM with glycine, and at 2.3 mM with sarcosine) [Nyyssola 2001]
KM in Halorhodospira halochloris: 0.16 mM for S-adenosyl-L-methionine (recombinant enzyme, pH 7.4, 37°C, with glycine) [Nyyssola 2001]; 0.21 mM for S-adenosyl-L-methionine (recombinant enzyme, pH 7.4, 37°C, with sarcosine) [Nyyssola 2001]; 4.9 mM for dimethylglycine (recombinant enzyme, pH 7.4, 37°C, with S-adenosyl-L-methionine) [Nyyssola 2001]; 6.1 mM for sarcosine (recombinant enzyme, pH 7.4, 37°C, with S-adenosyl-L-methionine) [Nyyssola 2001]
Specific activity in Halorhodospira halochloris: 0.68 µmol/min/mg (purified recombinant enzyme, substrate sarcosine) [Nyyssola 2001]; 3.4 µmol/min/mg (purified recombinant enzyme, substrate dimethylglycine) [Nyyssola 2001]; 0.23 µmol/min/mg (activity with sarcosine and S-adenosyl-L-methionine in crude cell extracts) [Nyyssola 2000]; 2.6 µmol/min/mg (activity with N,N-dimethylglycine and S-adenosyl-L-methionine in crude cell extracts) [Nyyssola 2000]
Subunits in Halorhodospira halochloris: monomer (1 * 36000, recombinant enzyme, SDS-PAGE, 1 * 32000, about, amino acid sequence calculation) [Nyyssola 2001]
Molecular weight in Halorhodospira halochloris: 25000 Da (gel filtration) [Nyyssola 2001]; 32000 Da (1 * 36000, recombinant enzyme, SDS-PAGE, 1 * 32000, about, amino acid sequence calculation) [Nyyssola 2001]; 36000 Da (1 * 36000, recombinant enzyme, SDS-PAGE, 1 * 32000, about, amino acid sequence calculation) [Nyyssola 2001]
pH optimum in Halorhodospira halochloris: pH-optimum depends on the buffer system [Nyyssola 2001]; 7.6 (recombinant enzyme, with substrate dimethylglycine, triethanolamine buffer) [Nyyssola 2001]; 8-9 (recombinant enzyme, with substrate sarcosine, pH-optimum depends on the buffer system) [Nyyssola 2001]; 7.5 (assay at) [Nyyssola 2000]
Temperature optimum in Halorhodospira halochloris: 37 °C (assay at) [Nyyssola 2001, Nyyssola 2000]
Crystal structure in Halorhodospira halochloris: formation of monoclinic crystals, diffracting to 2.15 A resolution, and orthorhombic crystals, diffracting to 1.8 A resolution [Kallio 2009]
Cloning in Halorhodospira halochloris: functional overexpression in Escherichia coli strain XL-1 Blue conferring betaine accumulation and increased salt tolerance when coexpressed with the glycine sarcosine methyltransferase, EC 2.1.1.156 [Nyyssola 2001]; expression in Escherichia coli [Kallio 2009]
Purification in Halorhodospira halochloris: recombinant enzyme from Escherichia coli by ammonium sulfate fractionation, hydrophobic and anion exchange chromatography, and ultrafiltration to homogeneity [Nyyssola 2001]
Application in Halorhodospira halochloris: agriculture (enzyme can be used in betaine production for improvement of stress tolerance of commercially important microbes in agriculture and industry, and for nutritial improvement of transgenic crop plants, that do not produce betaine naturally) [Nyyssola 2001]; biotechnology (enzyme can be used in betaine production for improvement of stress tolerance of commercially important microbes in agriculture and industry, and for nutritial improvement of transgenic crop plants, that do not produce betaine naturally) [Nyyssola 2001]; nutrition (enzyme can be used in betaine production for improvement of stress tolerance of commercially important microbes in agriculture and industry, and for nutritial improvement of transgenic crop plants, that do not produce betaine naturally) [Nyyssola 2001]
Names used in Halorhodospira halochloris: sarcosine dimethylglycine N-methyltransferase [Nyyssola 2001]; SDMT [Nyyssola 2001, Nyyssola 2000]; sarcosine dimethylglycine methyltransferase [Nyyssola 2000]

Protein in Galdieria sulphuraria: studied in [McCoy 2008]
Substrates and products in Galdieria sulphuraria: S-adenosyl-L-methionine + N,N-dimethylglycine -> S-adenosyl-L-homocysteine + betaine [McCoy 2008]; S-adenosyl-L-methionine + sarcosine -> S-adenosyl-L-homocysteine + N,N-dimethylglycine [McCoy 2008]
KM in Galdieria sulphuraria: 0.144 mM for S-adenosyl-L-methionine (cosubstrate: sarcosine) [McCoy 2008]; 0.15 mM for S-adenosyl-L-methionine (cosubstrate: N,N-dimethylglycine) [McCoy 2008]; 2 mM for sarcosine [McCoy 2008]; 2.8 mM for N,N-dimethylglycine [McCoy 2008]
kcat in Galdieria sulphuraria: 1.07 s-1 for sarcosine [McCoy 2008]; 1.4 s-1 for N,N-dimethylglycine [McCoy 2008]
Subunits in Galdieria sulphuraria: dimer (2 * 34000, denaturing PAGE) [McCoy 2008]
Molecular weight in Galdieria sulphuraria: 34000 Da (2 * 34000, denaturing PAGE) [McCoy 2008]; 67700 Da (gel filtration) [McCoy 2008]
pH optimum in Galdieria sulphuraria: 7.5 (methylation of dimethylglycine) [McCoy 2008]; 8 (methylation of sarcosine) [McCoy 2008]
Thermal stability in Galdieria sulphuraria: 61 °C (melting temperature) [McCoy 2008]
Crystal structure in Galdieria sulphuraria: hanging drop vapor-diffusion method, crystal structure of the enzyme, solved to a resolution of 1.95 A [McCoy 2008]
Cloning in Galdieria sulphuraria: expression in Escherichia coli [McCoy 2008]
Names used in Galdieria sulphuraria: dimethylglycine methyltransferase [McCoy 2008]; GsSDMT [McCoy 2008]

Protein in Actinopolyspora halophila: ATCC 27976 [Nyyssola 2000]
Natural substrates and products in Actinopolyspora halophila: the enzyme catalyzes the last 2 steps of betaine synthesis from glycine in a 3-step process [Nyyssola 2000]; S-adenosyl-L-methionine + N,N-dimethylglycine -> S-adenosyl-L-homocysteine + betaine [Nyyssola 2000]; S-adenosyl-L-methionine + sarcosine -> S-adenosyl-L-homocysteine + N,N-dimethylglycine [Nyyssola 2000]
Substrates and products in Actinopolyspora halophila: the enzyme has overlapping activities with the enzyme catalyzing the prior reaction steps [Nyyssola 2000]; S-adenosyl-L-methionine + N,N-dimethylglycine -> S-adenosyl-L-homocysteine + betaine (preferred substrate; product: i.e. N,N,N-trimethylglycine) [Nyyssola 2000]
Specific activity in Actinopolyspora halophila: 0.34 µmol/min/mg (activity with sarcosine and S-adenosyl-L-methionine in crude cell extracts) [Nyyssola 2000]; 0.36 µmol/min/mg (activity with sarcosine and S-adenosyl-L-methionine, purified enzyme) [Nyyssola 2000]; 0.93 µmol/min/mg (activity with N,N-dimethylglycine and S-adenosyl-L-methionine in crude cell extracts) [Nyyssola 2000]; 1 µmol/min/mg (activity with N,N-dimethylglycine and S-adenosyl-L-methionine, purified enzyme) [Nyyssola 2000]
Subunits in Actinopolyspora halophila: monomer (1 * 32000, SDS-PAGE) [Nyyssola 2000]
Molecular weight in Actinopolyspora halophila: 32000 Da (gel filtration) [Nyyssola 2000]
pH optimum in Actinopolyspora halophila: 7.5 (assay at) [Nyyssola 2000]
Temperature optimum in Actinopolyspora halophila: 37 °C (assay at) [Nyyssola 2000]
Cloning in Actinopolyspora halophila: DNA and amino acid sequence determination, the single gene encodes the sarcosine dimethylglycine methyltransferase as well as the glycine sarcosine methyltransferase, EC 2.1.1.156, the first being probably a proteolytic processing product of the latter, functional expression of a truncated soluble enzyme form in Escherichia coli [Nyyssola 2000]
Purification in Actinopolyspora halophila: by AMP affinity chromatography and ultrafiltration [Nyyssola 2000]
Names used in Actinopolyspora halophila: sarcosine dimethylglycine methyltransferase [Nyyssola 2000]; SDMT [Nyyssola 2000]

Protein in Myxococcus xanthus: gene smdA encodes a Sdm homologue protein [Kimura 2010]
Natural substrates and products in Myxococcus xanthus: S-adenosyl-L-methionine + N,N-dimethylglycine -> S-adenosyl-L-homocysteine + betaine [Kimura 2010]; S-adenosyl-L-methionine + sarcosine -> S-adenosyl-L-homocysteine + N,N-dimethylglycine [Kimura 2010]
Cofactors in Myxococcus xanthus: S-adenosyl-L-methionine [Kimura 2010]
Function in Myxococcus xanthus: malfunction (disruption of the sdmA gene, encoding Sdm homologue protein, generates a mutant that exhibits a longer lag period of growth and delayed spore germination under osmostress, it shows normal growth in CYE medium at 30°C, phenotype, overview) [Kimura 2010]; metabolism (glycine sarcosine methyltransferase, EC 2.1.1.156, and sarcosine dimethylglycine methyltransferase catalyze glycine betaine synthesis from glycine) [Kimura 2010]
Variants in Myxococcus xanthus: construction of a chromosomal sdmA gene disruption knockout mutant, phenotype, overview [Kimura 2010]
Subunits in Myxococcus xanthus: x * 27900, about, sequence calculation [Kimura 2010]
Molecular weight in Myxococcus xanthus: 27900 Da (x * 27900, about, sequence calculation) [Kimura 2010]
Cloning in Myxococcus xanthus: gene sdmA, DNA and amino acid sequence determination and analysis, sequence comparison [Kimura 2010]
Names used in Myxococcus xanthus: MXAN 3190 [Kimura 2010]; sarcosine dimethylglycine methyltransferase [Kimura 2010]; Sdm [Kimura 2010]; Sdm homologue protein [Kimura 2010]; SdmA [Kimura 2010]

Protein in Methanohalophilus portucalensis FDF1: one peak showing SDMT activity eluted from chromatofocusing column [Lai 2006]; SAMN06264941_0526 (F6KV62) (SDMT; the enzyme is encoded in the gene cluster of Mpgsmt-sdmt, gene Mpgsmt) [Lai 2011]
Natural substrates and products in Methanohalophilus portucalensis FDF1: S-adenosyl-L-methionine + N,N-dimethylglycine -> S-adenosyl-L-homocysteine + N,N,N-trimethylglycine (synthesis of the compatible solute betaine de novo through the methylation of glycine, sarcosine and dimethylglycine with the methyl group from S-adenosylmethionine) [Lai 2006]; S-adenosyl-L-methionine + N-methylglycine -> S-adenosyl-L-homocysteine + N,N-dimethylglycine (synthesis of the compatible solute betaine de novo through the methylation of glycine, sarcosine and dimethylglycine with the methyl group from S-adenosylmethionine) [Lai 2006]; the broad substrate methyltransferase, glycine sarcosine dimethylglycine methyltransferase, GSDMT, purified from the halophilic methanoarchaeon Methanohalophilus portucalensis strain FDF1, has been shown to possess glycine N-methyltransferase (GMT), sarcosine N-methyltransferase (SMT) and dimethylglycine N-methyltransferase (DMT) activities. SDMT possesses sarcosine N-methyltransferase (SMT) and dimethylglycine N-methyltransferase (DMT) activities [Lai 2011]; S-adenosyl-L-methionine + N,N-dimethylglycine -> S-adenosyl-L-homocysteine + betaine [Lai 2011]; S-adenosyl-L-methionine + sarcosine -> S-adenosyl-L-homocysteine + N,N-dimethylglycine [Lai 2011]
Substrates and products in Methanohalophilus portucalensis FDF1: the enzyme from Methanohalophilus portucalensis possesses sarcosine N-methyltransferase (SMT) and dimethylglycine N-methyltransferase (DMT) activities [Lai 2011]

Protein in Aphanothece halophytica 7418: studied in [Singh 2013]
Natural substrates and products in Aphanothece halophytica 7418: S-adenosyl-L-methionine + N,N-dimethylglycine -> S-adenosyl-L-homocysteine + betaine [Singh 2013]; S-adenosyl-L-methionine + sarcosine -> S-adenosyl-L-homocysteine + N,N-dimethylglycine [Singh 2013]

References:
[Nyyssola 2001] Nyyssola, A.; Reinikainen, T.; Leisola, M. Characterization of glycine sarcosine N-methyltransferase and sarcosine dimethylglycine N-methyltransferase (2001), Appl. Environ. Microbiol., 67, 2044-2050.
[Nyyssola 2000] Nyyssola, A.; Kerovuo, J.; Kaukinen, P.; von Weymarn, N.; Reinikainen, T. Extreme halophiles synthesize betaine from glycine by methylation (2000), J. Biol. Chem., 275, 22196-22201.
[Waditee 2003] Waditee, R.; Tanaka, Y.; Aoki, K.; Hibino, T.; Jikuya, H.; Takano, J.; Takabe, T. Isolation and functional characterization of N-methyltransferases that catalyze betaine synthesis from glycine in a halotolerant photosynthetic organism Aphanothece halophytica (2003), J. Biol. Chem., 278, 4932-4942.
[Lai 2006] Lai, M.C.; Wang, C.C.; Chuang, M.J.; Wu, Y.C.; Lee, Y.C. Effects of substrate and potassium on the betaine-synthesizing enzyme glycine sarcosine dimethylglycine N-methyltransferase from a halophilic methanoarchaeon Methanohalophilus portucalensis (2006), Res. Microbiol., 157, 948-955.
[McCoy 2008] McCoy, J.G.; Bailey, L.J.; Ng, Y.H.; Bingman, C.A.; Wrobel, R.; Weber, A.P.; Fox, B.G.; Phillips, G.N. Discovery of sarcosine dimethylglycine methyltransferase from Galdieria sulphuraria (2008), Proteins, 74, 368-367.
[Kallio 2009] Kallio, J.P.; Jaenis, J.; Nyyssoelae, A.; Hakulinen, N.; Rouvinen, J. Preliminary X-ray analysis of twinned crystals of sarcosine dimethylglycine methyltransferase from Halorhodospira halochoris (2009), Acta Crystallogr. Sect. F, 65, 805-808.
[Chen 2009] Chen, S.; Lai, M.; Lai, S.; Lee, Y. Characterization of osmolyte betaine synthesizing sarcosine dimethylglycine N-methyltransferase from Methanohalophilus portucalensis (2009), Arch. Microbiol., 191, 735-743.
[Kimura 2010] Kimura, Y.; Kawasaki, S.; Yoshimoto, H.; Takegawa, K. Glycine betaine biosynthesized from glycine provides an osmolyte for cell growth and spore germination during osmotic stress in Myxococcus xanthus (2010), J. Bacteriol., 192, 1467-1470.
[Lai 2011] Lai, S.J.; Lai, M.C. Characterization and regulation of the osmolyte betaine synthesizing enzymes GSMT and SDMT from halophilic methanogen Methanohalophilus portucalensis (2011), PLoS ONE, 6, e25090.
[Niu 2014] Niu, X.; Xiong, F.; Liu, J.; Sui, Y.; Zeng, Z.; Lu, B.; Liu, Y. Co-expression of ApGSMT and ApDMT promotes biosynthesis of glycine betaine in rice (Oryza sativa L.) and enhances salt and cold tolerance (2014), Environ. Exp. Bot., 104, 16-25.
[Singh 2013] Singh, M.; Sharma, N.K.; Prasad, S.B.; Yadav, S.S.; Narayan, G.; Rai, A.K. The freshwater cyanobacterium Anabaena doliolum transformed with ApGSMT-DMT exhibited enhanced salt tolerance and protection to nitrogenase activity, but became halophilic (2013), Microbiology, 159, 641-648.
[He 2013] He, C.; He, Y.; Liu, Q.; Liu, T.; Liu, C.; Wang, L.; Zhang, J. Co-expression of genes ApGSMT2 and ApDMT2 for glycinebetaine synthesis in maize enhances the drought tolerance of plants (2013), Mol. Breed., 31, 559-573.
[Waditee-Sirisattha 2012] Waditee-Sirisattha, R.; Singh, M.; Kageyama, H.; Sittipol, D.; Rai, A.; Takabe, T. Anabaena sp. PCC7120 transformed with glycine methylation genes from Aphanothece halophytica synthesized glycine betaine showing increased tolerance to salt (2012), Arch. Microbiol., 194, 909-914 .